KRT38 (keratin 38)
Signalling relations curated in SPIKE. Organism: Homo sapiens.

Interacts with: YWHAG (Y2H) [PMID 17145710]